Caption: Schematic representation of the main components of the S. cerevisiae Hog1p and Pkc1p pathways. (A) The HOG pathway. Two osmosensors, Sho1p and Sln1p, stimulate the HOG MAP kinase cascade by different mechanisms. Activation of this MAP kinase cascade leads to the phosphorylation of the Hog1 MAP kinase, which is then imported into the nucleus. Four putative nuclear targets of Hog1p (Msn1p, Msn2p, Msn3p, and Hot1p) are also shown. (B) The Pkc1p pathway. Dotted arrows indicate activation of the Pkc1 pathway in which the detailed mechanisms of signal transduction are not yet known.
Paper: The Yeast hnRNP-like Protein Hrp1/Nab4 Accumulates in the Cytoplasm after Hyperosmotic Stress: A Novel Fps1-dependent Response. Michael F. Henry, et al. Mol Biol Cell. 2003 Sep;14(9):3929-3941. PMC196592, F5
Pathway figure: Schematic representation of the main components of the S
